TREX2 (three prime repair exonuclease 2)
Signalling relations curated in SPIKE. Organism: Homo sapiens.

Interacts with: ATF4 (IP) [PMID 16189514]; MED29 (Y2H) [PMID 17145710]